Data on one enzyme class from the literature (BRENDA) (part 2 of 3)
Reaction: Propane-1,2-diol = propanal + H2O
Cloning in Klebsiella oxytoca: expression in Escherichia coli [Tobimatsu 2000, Mori 1999, Shibata 2003, Masuda 2000, Kajiura 2007, Levin 2018]; N-terminal truncations (20 or 16 amino acid residues) of either or both of the beta and gamma subunits are expressed on a high level in Escherichia coli. All the mutant enzymes obtained are expressed in a soluble, active form. The mutant enzyme with the N-terminal truncations of both beta and gamma subunits are indistinguishable in catalytic properties from recombinant wild-type enzyme of the enzyme purified from Klebsiella oxytoca in a soluble form [Tobimatsu 2005]; expression in E.coli [Sakai 2007]; beta-subunit DNA and amino acid sequence determination and analysis, sequence comparison, and expression of wild-type and chimeric mutants, in Escherichia coli strain BL21(DE3), distribution of the chimeric mutants in recombinant bacterial cells, overview [Tobimatsu 2008]; expression of wild-type and mutant enzymes in Escherichia coli [Kinoshita 2008]; expression in Escherichia coli strain JM109 [Toraya 2008]; overexpression in Escherichia coli strain JM109 [Toraya 2010]; expressed in Escherichia coli JM109 cells [Yamanishi 2012]
Purification in Klebsiella oxytoca: chromatography on DEAE-cellulose [Shibata 2003, Masuda 2000]; DEAE-cellulose column chromatography [Yamanishi 2012]
Renaturation in Klebsiella oxytoca: inactivated holoenzymes undergo reactivation by diol dehydratase-reactivating factor in the presence of ATP, Mg2+ and adenosylcobalamin [Toraya 2008]; reconstitution of calcium-containing apoenzyme from calcium-deprived apoenzyme and Ca2+, overview [Toraya 2010]
Reaction and mechanism in Klebsiella pneumoniae: propane-1,2-diol = propanal + H2O (mechanism: group migration involved, stereospecificity: replacement of C2-OH-group proceeds with inversion of configuration of both isomers, mechanism of hydrogen transfer, role of cobalt: dissociation of C-Co bond of the coenzyme and Co-binding to substrate) [Abeles 1971]; propane-1,2-diol = propanal + H2O (possible role of sulfhydryl groups) [Toraya 1972]; propane-1,2-diol = propanal + H2O (general mechanism and stereochemistry, role of coenzyme in OH-group transfer, mechanism of overall reaction, role of free radicals during reaction, studies with coenzyme analogues) [Toraya 1994, Toraya 1982]; propane-1,2-diol = propanal + H2O (mechanism) [Toraya 1982]; propane-1,2-diol = propanal + H2O (enzymatic radical catalysis, with adenosylcobalamin, coenzyme B12, as a cofactor. Dehydration of 1,2-diols to the corresponding aldehydes. The substrate and an essential potassium ion are located inside a betaalpha8 barrel. Two hydroxyl groups of the substrate coordinate directly to the potassium ion which binds to the negatively charged inner part of the cavity. Cobalamin bound covers the cavity to isolate the active site from the solvent. The initial migration of the hydroxyl group is stereospecific and the dehydration of a gem-diol undergoes steric control by the enzyme) [Toraya 2000]
Natural substrates and products in Klebsiella pneumoniae: glycerol -> ? (first step of anaerobic fermentation) [Abeles 1971, Toraya 1982, Forage 1982]; production of both electron acceptor and intermediate for fermentative oxidation of 1,2-diols [Toraya 1994]; 1,2-propanediol -> ? [Toraya 1982]; glycerol -> ? (different enzyme than glycerol dehydrase) [Toraya 1982]; metabolic role: production of electron acceptor beta-hydroxypropionaldehyde [Toraya 1982]; functional role in glycerol fermentation, mechanism of control, induced by dihydroxyacetone [Forage 1982]; the enzyme catalyze the conversion of 1,2-diols, such as 1,2-propanediol, ethanediol and glycerol, to the corresponding aldehydes [Tobimatsu 2008]
Substrates and products in Klebsiella pneumoniae: 1,2-propanediol -> propanal [Abeles 1971, Toraya 1972, Toraya 1973, Toraya 1994, Toraya 1976, Bachovchin 1977, Poznanskaja 1979, Moore 1979, Poppe 1997, Toraya 1980, McGee 1981, Toraya 1982, Forage 1982, McGee 1982, Tanizawa 1986, Masuda 1999, Toraya 1999, Yamanishi 1998, Ishida 1993, Tobimatsu 1997, Tobimatsu 2000]; 1,2-butanediol -> butyraldehyde (formation of ternary complex between apoenzyme, coenzyme and substrate analogue) [Toraya 1972]; 1,2-ethanediol -> acetaldehyde [Toraya 1972, Toraya 1976]; substrate stabilizes apoenzyme-coenzyme association [Toraya 1972]; 1,2-propanediol -> propanal (L-propanediol reacts faster than D-isomer in competitive reactions, D-isomer reacts faster than L-isomer if both are introduced alone, explanation: D-isomer has hindered access to catalytic site, but is processed faster once bound) [Jensen 1975]; 1,2-butanediol -> butyraldehyde [Toraya 1976]; 2,3-butanediol -> methyl ethyl ketone [Toraya 1976]; glycerol -> beta-hydroxypropionaldehyde [Toraya 1976, Bachovchin 1977, Tobimatsu 2000]; (R)-1,2-propanediol -> propanal + H2O [Bachovchin 1977]; (S)-1,2-propanediol -> propanal + H2O [Bachovchin 1977]; 2,3-butanediol -> methyl ethyl ketone (meso isomer) [Moore 1979]; 1,2-ethanediol -> acetaldehyde + H2O [Kajiura 2007]; 1,2-propanediol -> propanal + H2O [Kajiura 2007, Sakai 2007, Tobimatsu 2008]; glycerol -> beta-hydroxypropionaldehyde + H2O [Kajiura 2007]
Cofactors in Klebsiella pneumoniae: cobamide (role during catalysis: dissociation of C-Co bond of the coenzyme and Co-binding to substrate, effect of analogues, one binding site per enzyme molecule) [Abeles 1971]; cobamide [Toraya 1972, Toraya 1973, Jensen 1975, Toraya 1976, Poznanskaja 1979, Moore 1979, McGee 1981, McGee 1982, Masuda 1999, Toraya 1999, Yamanishi 1998]; cobamide (slow inactivation by analogues) [Toraya 1994, Toraya 1982]; cobamide (mechanism of coenzyme action) [Bachovchin 1977, Toraya 1982]; cobamide (kinetic investigations with inhibitors that mimic posthomolysis intermediate of reaction, inhibitors act as competitive inhibitors with respect to coenzyme B12) [Poppe 1997]; cobamide (importance of apoenzyme tertiary structure for coenzyme-substrate interaction) [Toraya 1980]; cobamide (coenzyme serves as intermediate hydrogen carrier) [Toraya 1982]; cobamide (Co2+ promotes growth during glycerol fermentation) [Forage 1982]; cobamide (Km of cytoplasmic enzyme: 0.0008 mM, Km of membrane-bound enzyme: 0.002 mM) [Tanizawa 1986]; cobamide (analogue studies show that phosphodiester moiety of nucleotide loop is crucial for apoenzyme binding) [Ishida 1993]; cobamide (Km: 0.00083 mM, membrane-bound enzyme) [Tobimatsu 1997]; coenzyme B12 (adenosylcobalamin. Glycerol-inactivated enzyme undergoes reactivation in the presence of the reactivating factor, the cofactor, ATP and Mg2+) [Tobimatsu 2000]; coenzyme B12 (adenosylcobalamin. Glycerol-inactivated and oxygen inactivated enzyme undergoes rapid reactivation in the presence of the cofactor, ATP and Mg2+) [Toraya 2000]; adenosylcobalamin [Kajiura 2007, Sakai 2007]
Metals and ions in Klebsiella pneumoniae: K+ (stabilizes apoenzyme-coenzyme association) [Toraya 1972, Toraya 1994]; K+ (requirement for monovalent cation) [Toraya 1994, Toraya 1982]; K+ (crystal ionic radius determines effectiveness as activator) [Toraya 1994]; NH4+ (very effective) [Toraya 1994]; Rb+ [Toraya 1994]; Tl+ [Toraya 1994]; Cs+ (activates, Km: 5.0 mM) [Toraya 1982]; K+ (Km: 0.67 mM) [Toraya 1982]; Na+ (activates, Km: 19 mM) [Toraya 1982]; NH4+ (Km: 0.12 mM) [Toraya 1982]; Rb+ (Km: 1.8 mM) [Toraya 1982]; K+ [McGee 1982, Sakai 2007]; Mg2+ (needed for reactivation) [Kajiura 2007]; Rb+ (comparable activity to K+) [Sakai 2007]
Activators (+) in Klebsiella pneumoniae: ATP [Toraya 2000]; ATP (needed for reactivation) [Kajiura 2007]; diol dehydratase-reactivating factor (activates inactive enzymeCN-Cbl complexes, dimeric (alphabeta) structurea large subunit of 64000 Da and a small subunit of 14000 Da) [Kajiura 2007]
Inhibitors (-) in Klebsiella pneumoniae: adenosylcobalamin (with e-propionamide group converted to carboxylic acid, inactivation during catalytic process, analogues inhibit if added prior to coenzyme) [Abeles 1971]; 2,3-Butanediol (competitive inhibitor, Ki: 2.08 mM) [Toraya 1972]; iodoacetamide (apoenzyme completely inactivated) [Toraya 1972]; N-ethylmaleimide (apoenzyme completely inactivated) [Toraya 1972]; p-chloromercuribenzoate (apoenzyme completely inactivated) [Toraya 1972]; p-hydroxymercuribenzoate (ternary complex stable, apoenzyme unstable) [Toraya 1972]; styrene glycol (competitive inhibitor, Ki: 50.2 mM) [Toraya 1972]; iodoacetamide (component S, 95% inhibition after pretreatment in 1 mM) [Toraya 1973]; glycerol (suicide inactivation in vitro, reactivation possible in presence of coenzyme, Mg2+, ATP in vivo) [Toraya 1994]; glycerol [Toraya 1976]; glycerol (stereospecificity: enzyme-R-glycerol complex responsible for product-formation, enzyme-S-glycerol complex responsible for inactivation, several molecules of glycerol per enzyme molecule involved, active-site inhibition, C3-methyl group plays crucial role; suicide inactivation in vitro, reactivation possible in presence of coenzyme, Mg2+, ATP in vivo) [Bachovchin 1977]; substrate analogues [Bachovchin 1977]; 2,3-Butanediol (meso isomer strong inactivator and good substrate, Ki: 0.2 mM, same stereospecificity as in normal catalysis, D- and L-isomers competitive inhibitors, Ki: 0.55 mM and 0.59 mM, respectively) [Moore 1979]; adenosylcobalamin (analogue where e-propionamide group is converted to carboxylic acid inactivates complex, forms hydroxycobalamine derivative, leaves apoenzyme intact, which indicates that inactivation occurs from one of the intermediates of the normal reaction, mechanism of inactivation) [Toraya 1980]; adenosylcobalamin (Ki: 0.8 mM) [Toraya 1982]; Chloroacetaldehyde (inactivates) [Toraya 1982]; EDTA [Toraya 1982]; glycerol (stereospecificity: enzyme-R-glycerol complex responsible for product-formation, enzyme-S-glycerol complex responsible for inactivation, several molecules of glycerol per enzyme molecule involved, active-site inhibition, C3-methyl group plays crucial role) [Toraya 1982]; glycoaldehyde (inactivates) [Toraya 1982]; p-chloromercuribenzoate (reversed by thiols) [Toraya 1982]; glycerol (reactivation in vivo effected by DdrA, DdrB reactivating factor in the presence of coenzyme, ATP, and Mg2+, reactivation by cobalamin exchange, both genes that produce reactivating factor cloned and expressed in E. coli) [Toraya 1999]
Inhibitors (-) in Klebsiella pneumoniae: adenosylcobalamin (electron paramagnetic resonance data indicate mechanism based mode of coenzyme analogue inactivation, extinction of radical intermediates) [Yamanishi 1998]; adenosylcobalamin (analogues) [Ishida 1993]; glycerol (reaction ceases within several min) [Tobimatsu 2000]
Ki in Klebsiella pneumoniae: 50.2 mM for styrene glycol (competitive inhibitor) [Toraya 1972]
KM in Klebsiella pneumoniae: 0.0814 mM for 1,2-propanediol [Toraya 1972]; 0.18 mM for 1,2-propanediol (both cytosolic and membrane associated enzymes) [Toraya 1976, Tanizawa 1986]; 0.64 mM for 2,3-Butanediol [Toraya 1976]; 1.08 mM for 1,2-ethanediol (both cytosolic and membrane associated enzymes) [Toraya 1976, Tanizawa 1986]; 1.54 mM for glycerol (cytosolic and membrane-associated enzymes) [Toraya 1976, Tanizawa 1986]; 0.186 mM for (S)-1,2-Propanediol [Bachovchin 1977]; 0.3 mM for RS-1,2-propanediol [Bachovchin 1977]; 0.6 mM for (R)-1,2-Propanediol [Bachovchin 1977]; 16 mM for glycerol [Bachovchin 1977]; 0.08 mM for 1,2-propanediol (membrane-associated enzyme) [Tobimatsu 1997]; 0.56 mM for 1,2-ethanediol (membrane-associated enzyme) [Tobimatsu 1997]; 0.73 mM for glycerol (membrane-associated enzyme) [Tobimatsu 1997]; 0.04 mM for 1,2-propanediol [Sakai 2007]
kcat in Klebsiella pneumoniae: 7.2 s-1 for 1,2-Butanediol [Toraya 1976]; 15.1 s-1 for 2,3-Butanediol [Toraya 1976]; 286 s-1 for 1,2-ethanediol [Toraya 1976]; 337 s-1 for 1,2-propanediol [Toraya 1976]; 371 s-1 for glycerol [Toraya 1976]; glycerol analogues [Bachovchin 1977]; 317 s-1 for glycerol [Bachovchin 1977]; 4 s-1 for 2,3-Butanediol [Moore 1979]
Specific activity in Klebsiella pneumoniae: 91.5 µmol/min/mg [Poznanskaja 1979]; 95 µmol/min/mg (membrane-associated enzyme) [McGee 1981]; 82.2 µmol/min/mg [McGee 1982]; 106 µmol/min/mg (membrane-associated enzyme) [Tobimatsu 1997]
Localisation in Klebsiella pneumoniae: cell membrane (associated with) [McGee 1981]; cell membrane (peripheral membrane protein) [McGee 1982]; cell membrane (released from membrane at 1% Brij 35) [Tobimatsu 1997]
Variants in Klebsiella pneumoniae: construction of chimeric enzymes with subunit compositions alphaGbetaD2GgammaG and alphaGbetaGgammaDG, overview [Tobimatsu 2008]
Subunits in Klebsiella pneumoniae: dissociation of protein into components S and F which are not identical with individual subunits, dissociation retarded by substrate, both components necessary for coenzyme binding [Toraya 1973]; 1 * 26000, 1 * 200000, components F, S [Toraya 1994, Poznanskaja 1979]; F consisits of one polypeptide, S of at least four subunits, x * 60000, x * 23000, x * 15500, x * 14000, Cys, Lys, His, andArg residues essential for catalysis [Toraya 1994]; oligomer (x * 28071, x * 60348, x * 24113, x * 19173, estimated from nucleotide sequences of cloned genes) [Toraya 1994]; subunits also in immunodiffusion tests, N-terminal amino acid analysis [Poznanskaja 1979]; N-terminal amino acid analysis, role of cysteines [McGee 1981, Tobimatsu 1997]; tetramer (1 * 60000, 1 * 51000, 1 * 29000, 1 * 15000, SDS-PAGE) [McGee 1981]; reassociatin of components F and S strongly promoted by substrate, component S is a sulfhydryl protein [Toraya 1982]; heptamer (2 * 60000, 1 * 51000, 2 * 29000, 2 * 15000, SDS-PAGE, subunit stoichiometry confirmed by N-terminal amino acid analysis) [McGee 1982]; role of 60000 and 29000 subunits as membrane anchors, role of 51000 subunit for coenzyme binding [McGee 1982]; membrane-associated protein also dissociates into F and S components, both are not preparation artefacts, cytoplasmic subunits of lower MW may have underwent proteolysis, possible presence of hinge regions in tertiary structure [Tanizawa 1986]; hexamer (alpha2beta2gamma2, 2 * 60000, 2 * 30000, 2 * 19000, SDS-PAGE, recombinant enzyme, beta2 is F component, alpha2gamma2 is S component, mutual effects on folding) [Tobimatsu 1997]; dimer of a heterotrimer, alphabetagamma2. The enzyme dissociates into two dissimilar protein components, F and S, upon DEAE-cellulose chromatography in the absence of substrate, which are identified as the monomeric beta subunit and the trimeric alpha2gamma2 complex, respectively [Toraya 2000]
Molecular weight in Klebsiella pneumoniae: 220000-240000 Da (gel filtration, sedimentation equilibrium of cell-free extracts) [Abeles 1971, Toraya 1994]; 14000 Da (F consisits of one polypeptide, S of at least four subunits, x * 60000, x * 23000, x * 15500, x * 14000, Cys, Lys, His, andArg residues essential for catalysis) [Toraya 1994]; 15500 Da (F consisits of one polypeptide, S of at least four subunits, x * 60000, x * 23000, x * 15500, x * 14000, Cys, Lys, His, andArg residues essential for catalysis) [Toraya 1994]; 19173 Da (x * 28071, x * 60348, x * 24113, x * 19173, estimated from nucleotide sequences of cloned genes) [Toraya 1994]; 23000 Da (F consisits of one polypeptide, S of at least four subunits, x * 60000, x * 23000, x * 15500, x * 14000, Cys, Lys, His, andArg residues essential for catalysis) [Toraya 1994]; 24113 Da (x * 28071, x * 60348, x * 24113, x * 19173, estimated from nucleotide sequences of cloned genes) [Toraya 1994]; 26000 Da (1 * 26000, 1 * 200000, components F, S) [Toraya 1994, Poznanskaja 1979]; 28071 Da (x * 28071, x * 60348, x * 24113, x * 19173, estimated from nucleotide sequences of cloned genes) [Toraya 1994]; 60000 Da (F consisits of one polypeptide, S of at least four subunits, x * 60000, x * 23000, x * 15500, x * 14000, Cys, Lys, His, andArg residues essential for catalysis) [Toraya 1994]; 60348 Da (x * 28071, x * 60348, x * 24113, x * 19173, estimated from nucleotide sequences of cloned genes) [Toraya 1994]; 200000 Da (1 * 26000, 1 * 200000, components F, S) [Toraya 1994, Poznanskaja 1979]; 250000 Da (gel filtration of membrane extracts) [Toraya 1994, McGee 1981]; 230000 Da (gel filtration, ultracentrifugal sedimentation equilibrium) [Poznanskaja 1979]; 15000 Da (1 * 60000, 1 * 51000, 1 * 29000, 1 * 15000, SDS-PAGE) [McGee 1981]; 29000 Da (1 * 60000, 1 * 51000, 1 * 29000, 1 * 15000, SDS-PAGE) [McGee 1981]; 51000 Da (1 * 60000, 1 * 51000, 1 * 29000, 1 * 15000, SDS-PAGE) [McGee 1981]; 60000 Da (1 * 60000, 1 * 51000, 1 * 29000, 1 * 15000, SDS-PAGE) [McGee 1981]; 15000 Da (2 * 60000, 1 * 51000, 2 * 29000, 2 * 15000, SDS-PAGE, subunit stoichiometry confirmed by N-terminal amino acid analysis) [McGee 1982]; 29000 Da (2 * 60000, 1 * 51000, 2 * 29000, 2 * 15000, SDS-PAGE, subunit stoichiometry confirmed by N-terminal amino acid analysis) [McGee 1982]; 51000 Da (2 * 60000, 1 * 51000, 2 * 29000, 2 * 15000, SDS-PAGE, subunit stoichiometry confirmed by N-terminal amino acid analysis) [McGee 1982]; 60000 Da (2 * 60000, 1 * 51000, 2 * 29000, 2 * 15000, SDS-PAGE, subunit stoichiometry confirmed by N-terminal amino acid analysis) [McGee 1982]
Molecular weight in Klebsiella pneumoniae: 19000 Da (alpha2beta2gamma2, 2 * 60000, 2 * 30000, 2 * 19000, SDS-PAGE, recombinant enzyme, beta2 is F component, alpha2gamma2 is S component, mutual effects on folding) [Tobimatsu 1997]; 30000 Da (alpha2beta2gamma2, 2 * 60000, 2 * 30000, 2 * 19000, SDS-PAGE, recombinant enzyme, beta2 is F component, alpha2gamma2 is S component, mutual effects on folding) [Tobimatsu 1997]; 60000 Da (alpha2beta2gamma2, 2 * 60000, 2 * 30000, 2 * 19000, SDS-PAGE, recombinant enzyme, beta2 is F component, alpha2gamma2 is S component, mutual effects on folding) [Tobimatsu 1997]; 220000 Da (gel filtration, membrane-associated recombinant enzyme) [Tobimatsu 1997]
pH optimum in Klebsiella pneumoniae: 6.5-9.5 [Toraya 1982]; 8 (assay at) [Tobimatsu 2008]
Temperature optimum in Klebsiella pneumoniae: 37 °C (assay at) [Tobimatsu 2008]
Thermal stability in Klebsiella pneumoniae: 40 °C (apoenzyme labile above) [Toraya 1972]; 50 °C (40% loss of activity of ternary complex after 5 min) [Toraya 1972]
Stability in Klebsiella pneumoniae: ternary complex photostable, coenzyme alone photolabile [Toraya 1972, Moore 1979]; 10-20% glycerol stabilizes component F at 0°C [Toraya 1982]
Oxidation stability in Klebsiella pneumoniae: apoenzyme-coenzyme-substrate-analog complex relatively stable to O2 compared with holoenzyme, analogues: 1,2-butanediol, styrene glycol, and others to a lesser extent [Toraya 1972]; oxygen lability only if components F and S are associated [Toraya 1973]; D- and DL-2,3-Butanediols protect holoenzyme from O2 inactivation [Moore 1979]; total inactivation after aerobic incubation, substrate and analogues protect [Toraya 1982]
Crystal structure in Klebsiella pneumoniae: cyanocobalamin-enzyme complexes, X-ray studies [Masuda 1999]
Cloning in Klebsiella pneumoniae: expressed in Escherichia coli [Toraya 1994, Tobimatsu 1997]; expression in Escherichia coli [Tobimatsu 2000, Kajiura 2007, Sakai 2007]; beta-subunit DNA and amino acid sequence determination and analysis, sequence comparison, and expression of wild-type and chimeric mutants, in Escherichia coli strain BL21(DE3), distribution of the chimeric mutants in recombinant bacterial cells, overview [Tobimatsu 2008]
Purification in Klebsiella pneumoniae: membrane-associated enzyme, higher yield than from cell-free extracts, 60000 subunit [McGee 1981]
Substrates and products in Propionibacterium freudenreichii: 1,2-propanediol -> propanal [Toraya 1982, Ichikawa 1985]; 1,2-butanediol -> butyraldehyde (poor substrate) [Ichikawa 1985]; 1,2-ethanediol -> acetaldehyde [Ichikawa 1985]; 1,3-butanediol -> ? (low turnover) [Ichikawa 1985]; 2,3-butanediol -> methyl ethyl ketone (poor substrate) [Ichikawa 1985]
Cofactors in Propionibacterium freudenreichii: cobamide [Toraya 1982, Ichikawa 1985]
Metals and ions in Propionibacterium freudenreichii: Cs+ [Toraya 1982]; K+ (requirement for monovalent cation) [Toraya 1982, Ichikawa 1985]; Na+ [Toraya 1982]; NH4+ [Toraya 1982, Ichikawa 1985]; Rb+ [Toraya 1982, Ichikawa 1985]; Cs+ (slight activation) [Ichikawa 1985]; Li+ (slight activation) [Ichikawa 1985]; Na+ (slight activation) [Ichikawa 1985]
Inhibitors (-) in Propionibacterium freudenreichii: EDTA [Toraya 1982]; p-chloromercuribenzoate [Toraya 1982]; 1,2-Butanediol [Ichikawa 1985]; 1,2-cyclohexanediol [Ichikawa 1985]; 1,2-ethanediol (weak) [Ichikawa 1985]; 1,3-butanediol [Ichikawa 1985]; 2-fluoroethanol (weak) [Ichikawa 1985]; coenzyme B12 (inactivation in absence of substrate) [Ichikawa 1985]; isopropanolamine (weak) [Ichikawa 1985]; various chemicals and substrate analogues [Ichikawa 1985]; o-iodobenzoic acid [Ichikawa 1985]; p-chloromercuribenzoate (92% inhibition by 1 mM) [Ichikawa 1985]; phenylhydrazine [Ichikawa 1985]; Sodium azide [Ichikawa 1985]; sulfhydryl compounds [Ichikawa 1985]; Thiourea [Ichikawa 1985]
Specific activity in Propionibacterium freudenreichii: 197 µmol/min/mg [Ichikawa 1985]
Molecular weight in Propionibacterium freudenreichii: 230000 Da (gel filtration) [Ichikawa 1985]
pH optimum in Propionibacterium freudenreichii: 9.2 [Ichikawa 1985]
pH range in Propionibacterium freudenreichii: 7.2-11.2 [Ichikawa 1985]
Temperature optimum in Propionibacterium freudenreichii: 40 °C [Ichikawa 1985]
Thermal stability in Propionibacterium freudenreichii: 70 °C (90% loss of activity after 3 min) [Ichikawa 1985]

Enzyme: EC 4.2.1.28: propanediol dehydratase.
Names used in Klebsiella oxytoca: 1,2-propanediol hydro-lyase [Kajiura 2007]; diol dehydratase [Kajiura 2007, Sakai 2007, Kawata 2006, Tobimatsu 2008, Kinoshita 2008, Ogura 2008, Toraya 2008, Toraya 2010, Mori 2010]; DL-1,2-propanediol hydro-lyase [Tobimatsu 2008]; AdoCbl-dependent diol dehydratase [Kinoshita 2008, Toraya 2010]; coenzyme B12-dependent diol dehydratase [Kinoshita 2008, Toraya 2008, Toraya 2010, Kamachi 2011]; adenosylcobalamin-dependent diol dehydratase [Toraya 2010, Mori 2010]; DL-1,2-propanediol hydrolyase [Toraya 2010]; diol dehydratase alpha subunit [Yamanishi 2012]
Protein in Klebsiella pneumoniae: formerly Aerobacter aerogenes [Abeles 1971, Toraya 1972, Toraya 1973, Jensen 1975, Toraya 1976, Toraya 1982]; also Klebsiella oxytoca [Toraya 1994]; studied in [Bachovchin 1977, Poznanskaja 1979, Moore 1979, Poppe 1997, Toraya 1980, McGee 1981, Forage 1982, McGee 1982, Tanizawa 1986, Masuda 1999, Toraya 1999, Yamanishi 1998, Ishida 1993, Tobimatsu 1997, Tobimatsu 2000, Toraya 2000, Kajiura 2007, Sakai 2007, Tobimatsu 2008]
Names used in Klebsiella pneumoniae: 1,2-propanediol hydro-lyase [Kajiura 2007]; diol dehydratase [Kajiura 2007, Sakai 2007, Tobimatsu 2008]; DL-1,2-propanediol hydro-lyase [Tobimatsu 2008]
Protein in Propionibacterium freudenreichii: studied in [Toraya 1982, Ichikawa 1985]

References:
[Abeles 1971] Abeles, R.H. Dehydrations requiring vitamin B12 coenzyme (1971), The Enzymes, 3rd Ed. (Boyer, P. D. , ed. ), 5, 481-497.
[Toraya 1972] Toraya, T.; Fukui, S. Coenzyme B12-dependent propanediol dehydratase system. Ternary complex between apoenzyme, coenzyme, and substrate analog (1972), Biochim. Biophys. Acta, 284, 536-548.
[Toraya 1973] Toraya, T.; Uesaka, M.; Kondo, M.; Fukui, S. Dissociation of diol dehydrase into two different protein components (1973), Biochem. Biophys. Res. Commun., 52, 350-355.
[Toraya 1994] Toraya, T. Diol dehydrase and glycerol dehydrase, coenzyme B12-dependent isozymes (1994), Met. Ions Biol. Syst., 30, 217-254.
[Jensen 1975] Jensen, F.R.; Neese, R.A. Relative enantiomer binding and reaction rates with propanediol dehydrase (1975), Biochem. Biophys. Res. Commun., 62, 816-821.
[Toraya 1976] Toraya, T.; Shirakashi, T.; Kosuga, T.; Fukui, S. Substrate specificity of coenzyme B12-dependent diol dehydrase: glycerol as both a good substrate and a potent inactivator (1976), Biochem. Biophys. Res. Commun., 69, 475-480.
[Bachovchin 1977] Bachovchin, W.W.; Eagar Jr., R.G.; Moore, K.W.; Richards, J.H. Mechanism of action of Adenosylcobalamin: glycerol and other substrate analogues as substrates and inactivators for propanediol dehydratase - kinetics, stereospecificity, and mechanism (1977), Biochemistry, 16, 1082-1092.
[Poznanskaja 1979] Poznanskaja, A.A.; Tanizawa, K.; Soda, K.; Toraya, T.; Fukui, S. Coenzyme B12-dependent diol dehydrase: purification, subunit heterogeneity, and reversible association (1979), Arch. Biochem. Biophys., 194, 379-386.
[Moore 1979] Moore, K.W.; Richards, J.H. Stereospecificity and mechanism of adenosylcobalamin-dependent diol dehydratase. Catalysis and inactivation with meso- and DL-2,3-butanediols as substrates (1979), Biochem. Biophys. Res. Commun., 87, 1052-1057.
[Poppe 1997] Poppe, L.; Retey, J. Kinetic investigations with inhibitors that mimic the posthomolysis intermediate in the reactions of coenzyme-B12-dependent glycerol dehydratase and diol deydratase (1997), Eur. J. Biochem., 245, 398-401.
[Toraya 1980] Toraya, T.; Abeles, R.H. Inactivation of dioldehydrase in the presence of a coenzyme-B12 analog (1980), Arch. Biochem. Biophys., 203, 174-180.
[McGee 1981] McGee, D.E.; Richards, J.H. Purification and subunit characterization of propanediol dehydratase, a membrane-associated enzyme (1981), Biochemistry, 20, 4293-4298.
[Toraya 1982] Toraya, T.; Fukui, S. Diol dehydrase (1982), B12 (Dolphin, D. ed. ) Wiley, New York, 2, 233-262.
[Forage 1982] Forage, R.G.; Foster, M.A. Glycerol fermentation in Klebsiella pneumoniae: functions of the coenzyme B12-dependent glycerol and diol dehydratases (1982), J. Bacteriol., 149, 413-419.
[McGee 1982] McGee, D.E.; Carroll, S.S.; Bond, M.W. Diol dehydratase: N-terminal amino acid sequences and subunit stoichiometry (1982), Biochem. Biophys. Res. Commun., 108, 547-551.
[Ichikawa 1985] Ichikawa, Y.; Horike, Y.; Mori, N.; Hosoi, N.; Kitamoto, Y. Purification and properties of propanediol dehydratase from Propionibacterium freudenreichii (1985), J. Ferment. Technol., 63, 135-141.
[Tanizawa 1986] Tanizawa, K.; Nakijama, N.; Toraya, T.; Tanaka, H.; Soda, K. Re-investigation of the protein structure of coenzyme-B12-dependent diol dehydrase (1986), Z. Naturforsch. C, 42, 353-359.
[Masuda 1999] Masuda, J.; Yamaguchi, T.; Tobimatsu, T.; Toraya, T.; Suto, K.; Shibata, N.; Morimoto, Y.; Higuchi, Y.; Yasuoka, N. Crystallization and preliminary X-ray study of two crystal forms of Klebsiella oxytoca diol dehydratase-cyanocobalamin complex (1999), Acta Crystallogr. Sect. D, 55, 907-909.
[Toraya 1999] Toraya, T.; Mori, K. A reactivating factor for coenzyme B12-dependent diol dehydratase (1999), J. Biol. Chem., 274, 3372-3377.
[Yamanishi 1998] Yamanishi, M.; Yamada, S.; Ishida, A.; Yamauchi, J.; Toraya, T. EPR spectroscopic evidence for the mechanism-based inactivation of adenosylcobalamin-dependent diol dehydratase by coenzyme analogs (1998), J. Biochem., 124, 598-601.
[Ishida 1993] Ishida, A.; Toraya, T. Adenosylcobinamide methyl phosphate as a pseudocoenzyme for diol dehydrase (1993), Biochemistry, 32, 1535-1540.
[Tobimatsu 1997] Tobimatsu, T.; Sakai, T.; Hashida, Y.; Mizoguchi, N.; Miyoshi, S.; Toraya, T. Heterologous expression, purification, and properties of diol dehydratase, an adenosylcobalamin-dependent enzyme of Klebsiella oxytoca (1997), Arch. Biochem. Biophys., 247, 132-140.
[Tobimatsu 2000] Tobimatsu, T.; Kajiura, H.; Toraya, T. Specificities of reactivating factors for adenosylcobalamin-dependent diol dehydratase and glycerol dehydratase (2000), Arch. Microbiol., 174, 81-88.
[Mori 1999] Mori, K.; Toraya, T. Mechanism of reactivation of coenzyme B12-dependent diol dehydratase by a molecular chaperone-like reactivating factor (1999), Biochemistry, 38, 13170-13178.
[Toraya 2000] Toraya, T. Radical catalysis of B12 enzymes: structure, mechanism, inactivation, and reactivation of diol and glycerol dehydratases (2000), Cell. Mol. Life Sci., 57, 106-127.
[Shibata 2003] Shibata, N.; Nakanishi, Y.; Fukuoka, M.; Yamanishi, M.; Yasuoka, N.; Toraya, T. Structural rationalization for the lack of stereospecificity in coenzyme B12-dependent diol dehydratase (2003), J. Biol. Chem., 278, 22717-22725.
[Masuda 2000] Masuda, J.; Shibata, N.; Morimoto, Y.; Toraya, T.; Yasuoka, N. How a protein generates a catalytic radical from coenzyme B(12): X-ray structure of a diol-dehydratase-adeninylpentylcobalamin complex (2000), Structure Fold. Des., 8, 775-788.
[Tobimatsu 2005] Tobimatsu, T.; Kawata, M.; Toraya, T. The N-terminal regions of beta and gamma subunits lower the solubility of adenosylcobalamin-dependent diol dehydratase (2005), Biosci. Biotechnol. Biochem., 69, 455-462.
[Kajiura 2007] Kajiura, H.; Mori, K.; Shibata, N.; Toraya, T. Molecular basis for specificities of reactivating factors for adenosylcobalamin-dependent diol and glycerol dehydratases (2007), FEBS J., 274, 5556-5566.
[Sakai 2007] Sakai, T.; Yamasaki, A.; Toyofuku, S.; Nishiki, T.; Yunoki, M.; Komoto, N.; Tobimatsu, T.; Toraya, T. Construction and characterization of hybrid dehydratases between adenosylcobalamin-dependent diol and glycerol dehydratases (2007), J. Nutr. Sci. Vitaminol., 53, 102-108.
[Kawata 2006] Kawata, M.; Kinoshita, K.; Takahashi, S.; Ogura, K.; Komoto, N.; Yamanishi, M.; Tobimatsu, T.; Toraya, T. Survey of Catalytic Residues and Essential Roles of Glutamate-aplpha170 and Aspartate-alpha335 in Coenzyme B12-dependent Diol Dehydratase (2006), J. Biol. Chem., 281, 18327-18334.
[Tobimatsu 2008] Tobimatsu, T.; Nishiki, T.; Morimoto, M.; Miyata, R.; Toraya, T. Low-solubility glycerol dehydratase, a chimeric enzyme of coenzyme B(12)-dependent glycerol and diol dehydratases (2008), Arch. Microbiol., 191, 199-206.
[Kinoshita 2008] Kinoshita, K.; Kawata, M.; Ogura, K.; Yamasaki, A.; Watanabe, T.; Komoto, N.; Hieda, N.; Yamanishi, M.; Tobimatsu, T.; Toraya, T. Histidine-alpha143 assists 1,2-hydroxyl group migration and protects radical intermediates in coenzyme B12-dependent diol dehydratase (2008), Biochemistry, 47, 3162-3173.
[Ogura 2008] Ogura, K.; Kunita, S.; Mori, K.; Tobimatsu, T.; Toraya, T. Roles of adenine anchoring and ion pairing at the coenzyme B12-binding site in diol dehydratase catalysis (2008), FEBS J., 275, 6204-6216.
[Toraya 2008] Toraya, T.; Tamura, N.; Watanabe, T.; Yamanishi, M.; Hieda, N.; Mori, K. Mechanism-based inactivation of coenzyme B12-dependent diol dehydratase by 3-unsaturated 1,2-diols and thioglycerol (2008), J. Biochem., 144, 437-446.
[Toraya 2010] Toraya, T.; Honda, S.; Mori, K. Coenzyme B12-dependent diol dehydratase is a potassium ion-requiring calcium metalloenzyme: evidence that the substrate-coordinated metal ion is calcium (2010), Biochemistry, 49, 7210-7217.
[Mori 2010] Mori, K.; Hosokawa, Y.; Yoshinaga, T.; Toraya, T. Diol dehydratase-reactivating factor is a reactivase - evidence for multiple turnovers and subunit swapping with diol dehydratase (2010), FEBS J., 277, 4931-4943.
[Kamachi 2011] Kamachi, T.; Doitomi, K.; Takahata, M.; Toraya, T.; Yoshizawa, K. Catalytic roles of the metal ion in the substrate-binding site of coenzyme B12-dependent diol dehydratase (2011), Inorg. Chem., 50, 2944-2952.
[Yamanishi 2012] Yamanishi, M.; Kinoshita, K.; Fukuoka, M.; Saito, T.; Tanokuchi, A.; Ikeda, Y.; Obayashi, H.; Mori, K.; Shibata, N.; Tobimatsu, T.; Toraya, T. Redesign of coenzyme B12 dependent diol dehydratase to be resistant to the mechanism-based inactivation by glycerol and act on longer chain 1,2-diols (2012), FEBS J., 279, 793-804.
[Levin 2018] Levin, B.J.; Balskus, E.P. Characterization of 1,2-propanediol dehydratases reveals distinct mechanisms for B12-dependent and glycyl radical enzymes (2018), Biochemistry, 57, 3222-3226 .